DCUN1D3: pathway-derived functional interactions
Reactome functional interaction network. Organism: Homo sapiens.

DCUN1D3 acts on and is acted on by [catalysis, same complex, shared input] BTRC, CCDC22, CCNF, COMMD1, CUL1, FBXL12, FBXL13, FBXL14, FBXL15, FBXL16, FBXL18, FBXL19, FBXL20, FBXL21P, FBXL22, FBXL3, FBXL4, FBXL5, FBXL7, FBXL8, FBXO10, FBXO11, FBXO15, FBXO17, FBXO2, FBXO21, FBXO22, FBXO27, FBXO30, FBXO31, FBXO32, FBXO4, FBXO40, FBXO41, FBXO44, FBXO6, FBXO7, FBXO9, FBXW10, FBXW11, FBXW12, FBXW2, FBXW4, FBXW5, FBXW7, FBXW8, FBXW9, LMO7, RBX1, SKP1, SKP2.
DCUN1D3 is acted on by [catalysis, inhibition, shared input] DCUN1D1, NEDD8, UBE2M.